# hsa-miR-5684

Organism: Mus musculus
Source: miRTarBase
Content: experimentally tested microRNA to target interactions; genes are those of the organism named

Weak evidence from HITS-CLIP聽, PMID 24038734 (1):
- Tnfrsf10b (tumor necrosis factor receptor superfamily, member 10b)
